Back to the Future: Oral targeted therapy for RA and other autoimmune diseases
Back to the Future: Oral targeted therapy for RA and other autoimmune diseases. John J. O'Shea, et al. Nat Rev Rheumatol. ;9(3):173-182. PMC4169143, Figure 1

Cytokines are structurally diverse and bind to structurally distinct receptors. One major class of cytokines are those that bind receptors belonging to the Type I/II family. These include many, but not all interleukins, interferons, colony and stimulating factors, as well as growth hormone, prolactin, and erythropoietin. Of note, IL-1, IL-17 and TNF do not signal by the Jak-Stat pathway. Shown here are the signal transduction pathways stemming from the IL-2 receptor in T cells culminating in the activation of the of signal transducer and activator of transcription 5, MAPK, and mTOR serine/ threonine kinase. The Raf-Ras-MAPK pathway is linked to cytokine receptors like the IL-2 receptor by adapter molecules such as SHC, Grb2 and SOS. IL-2 and other cytokines also activate PDK1 and PKB (Akt) leading to activation of mTor. In this regard, it is useful to note that although the term Jak-Stat pathway is frequently used, other pathways are also activated. As best we can tell, these pathways are also dependent upon Jaks; although, this is an area that deserves further research. Tyrosine kinases are indicated in red and serine threonine kinases are indicated in blue. The effect of various jakinibs is depicted. mTor inhibitors are also shown.

Possible Homo sapiens genes, matched automatically to the figure's text: GRB2, JAK1, SHE, PDK1, TSC2, TSC1, RHEB, MLST8, MTOR
